Hierarchy: Anatomical Therapeutic Chemical (ATC) Classification (part 2 of 15)
KEGG BRITE hierarchy br08303

## A ALIMENTARY TRACT AND METABOLISM
        D11572 Beclomethasone dipropionate monohydrate
    A07EB Antiallergic agents, excl. corticosteroids
      A07EB01 Cromoglicic acid [DG:DG00098]
        D07753 Cromoglicic acid (INN)
        D00526 Cromolyn sodium (USP)
        D02589 Cromoglicate lisetil (INN)
        D09790 Cromoglicate lisetil hydrochloride (JAN)
    A07EC Aminosalicylic acid and similar agents
      A07EC01 Sulfasalazine
        D00448 Sulfasalazine (USP/INN)
      A07EC02 Mesalazine
        D00377 Mesalamine (USP)
      A07EC03 Olsalazine [DG:DG00099]
        D08295 Olsalazine (INN)
        D00727 Olsalazine sodium (USAN)
      A07EC04 Balsalazide [DG:DG00100]
        D07488 Balsalazide (INN)
        D02715 Balsalazide disodium (USP)
  A07F ANTIDIARRHEAL MICROORGANISMS
    A07FA Antidiarrheal microorganisms
      A07FA01 Lactic acid producing organisms [DG:DG00101]
        D04345 Antibiotics-resistant lactic acid bacteriae
        D04352 Spore forming lactic acid bacteria
      A07FA02 Saccharomyces boulardii
      A07FA03 Escherichia coli
      A07FA51 Lactic acid producing organisms, combinations
  A07X OTHER ANTIDIARRHEALS
    A07XA Other antidiarrheals
      A07XA01 Albumin tannate
        D03339 Albumin tannate (JP19)
      A07XA02 Ceratonia
      A07XA03 Calcium compounds
      A07XA04 Racecadotril
        D08464 Racecadotril (INN)
      A07XA06 Crofelemer
        D03605 Crofelemer (USAN)
      A07XA51 Albumin tannate, combinations
A08 ANTIOBESITY PREPARATIONS, EXCL. DIET PRODUCTS
  A08A ANTIOBESITY PREPARATIONS, EXCL. DIET PRODUCTS
    A08AA Centrally acting antiobesity products
      A08AA01 Phentermine [DG:DG00102]
        D05458 Phentermine (USAN/INN)
        D05459 Phentermine hydrochloride (USP)
      A08AA02 Fenfluramine [DG:DG00103]
        D07945 Fenfluramine (INN)
        D04148 Fenfluramine hydrochloride (JAN/USAN)
      A08AA03 Amfepramone [DG:DG00104]
        D07444 Amfepramone (INN)
        D03801 Diethylpropion hydrochloride (USP)
      A08AA04 Dexfenfluramine [DG:DG00105]
        D07805 Dexfenfluramine (INN)
        D03713 Dexfenfluramine hydrochloride (USAN)
      A08AA05 Mazindol
        D00367 Mazindol (JAN/USP/INN)
      A08AA06 Etilamfetamine
        D07114 Etilamfetamine (INN)
      A08AA07 Cathine [DG:DG00106]
        D07627 Cathine (INN)
        D07628 Cathine hydrochloride
      A08AA08 Clobenzorex
        D07115 Clobenzorex (INN)
      A08AA09 Mefenorex [DG:DG00107]
        D07891 Mefenorex (DCF)
        D04893 Mefenorex hydrochloride (USAN)
      A08AA10 Sibutramine [DG:DG00108]
        D08513 Sibutramine (INN)
        D02571 Sibutramine hydrochloride (USP)
      A08AA11 Lorcaserin [DG:DG03052]
        D06613 Lorcaserin hydrochloride (USAN)
        D11566 Lorcaserin hydrochloride hemihydrate
      A08AA12 Setmelanotide [DG:DG03132]
        D11927 Setmelanotide (USAN/INN)
        D11928 Setmelanotide acetate (JAN)
        D11929 Setmelanotide hydrochloride (USAN)
      A08AA51 Phentermine and topiramate
        D11710 Phentermine and topiramate
      A08AA56 Ephedrine, combinations
      A08AA62 Bupropion and naltrexone
        D10751 Naltrexone and bupropion
    A08AB Peripherally acting antiobesity products
      A08AB01 Orlistat
        D04028 Orlistat (JAN/USP/INN)
    A08AX Other antiobesity drugs
      A08AX01 Rimonabant
        D05731 Rimonabant (JAN/USAN/INN)
A09 DIGESTIVES, INCL. ENZYMES
  A09A DIGESTIVES, INCL. ENZYMES
    A09AA Enzyme preparations
      A09AA01 Diastase [DG:DG00109]
        D03329 Diastase (JP19)
        D08705 Digestive enzyme derived from aspergillus
      A09AA02 Multienzymes (lipase, protease etc.)
      A09AA03 Pepsin
        D03333 Saccharated pepsin (JP19)
      A09AA04 Tilactase
        D03348 Lactase (USP)
    A09AB Acid preparations
      A09AB01 Glutamic acid hydrochloride
        D07539 Glutamic acid hydrochloride
      A09AB02 Betaine hydrochloride
        D03103 Betaine hydrochloride (USP)
      A09AB03 Hydrochloric acid [DG:DG00110]
        D02057 Hydrochloric acid (JP19/USP)
        D04390 Dilute hydrochloric acid (JP19)
      A09AB04 Citric acid [DG:DG00111]
        D00037 Citric acid, anhydrous (USP)
        D01222 Citric acid monohydrate (USP)
    A09AC Enzyme and acid preparations, combinations
      A09AC01 Pepsin and acid preparations
      A09AC02 Multienzymes and acid preparations
A10 DRUGS USED IN DIABETES
  A10A INSULINS AND ANALOGUES
    A10AB Insulins and analogues for injection, fast-acting
      A10AB01 Insulin (human)
        D03230 Insulin human (USP/INN)
      A10AB02 Insulin (beef)
      A10AB03 Insulin (pork)
        D04548 Insulin, neutral (USAN)
      A10AB04 Insulin lispro
        D04477 Insulin lispro (USP/INN)
      A10AB05 Insulin aspart
        D04475 Insulin aspart (USP/INN)
      A10AB06 Insulin glulisine
        D04540 Insulin glulisine (USAN/INN)
      A10AB30 Combinations
    A10AC Insulins and analogues for injection, intermediate-acting
      A10AC01 Insulin (human)
        D03230 Insulin human (USP/INN)
      A10AC02 Insulin (beef)
      A10AC03 Insulin (pork)
        D04548 Insulin, neutral (USAN)
      A10AC04 Insulin lispro
        D04477 Insulin lispro (USP/INN)
      A10AC30 Combinations
    A10AD Insulins and analogues for injection, intermediate- or long-acting combined with fast-acting
      A10AD01 Insulin (human)
        D03230 Insulin human (USP/INN)
      A10AD02 Insulin (beef)
      A10AD03 Insulin (pork)
        D04548 Insulin, neutral (USAN)
      A10AD04 Insulin lispro
        D04477 Insulin lispro (USP/INN)
      A10AD05 Insulin aspart
        D04475 Insulin aspart (USP/INN)
      A10AD06 Insulin degludec and insulin aspart
        D10570 Insulin degludec (genetical recombination) and insulin aspart (genetical recombination)
      A10AD30 Combinations
    A10AE Insulins and analogues for injection, long-acting
      A10AE01 Insulin (human)
        D03230 Insulin human (USP/INN)
      A10AE02 Insulin (beef)
      A10AE03 Insulin (pork)
        D04548 Insulin, neutral (USAN)
      A10AE04 Insulin glargine
        D03250 Insulin glargine (USAN/INN)
      A10AE05 Insulin detemir
        D04539 Insulin detemir (USAN/INN)
      A10AE06 Insulin degludec
        D09727 Insulin degludec (USAN/INN)
      A10AE07 Insulin icodec
        D12358 Insulin icodec (USAN/INN)
      A10AE30 Combinations
      A10AE54 Insulin glargine and lixisenatide
        D11034 Insulin glargine and lixisenatide
      A10AE56 Insulin degludec and liraglutide
        D11567 Insulin degludec and liraglutide
      A10AE57 Insulin icodec and semaglutide
        D13245 Insulin icodec (genetical recombination) and semaglutide (genetical recombination)
    A10AF Insulins and analogues for inhalation
      A10AF01 Insulin (human)
        D03230 Insulin human (USP/INN)
  A10B BLOOD GLUCOSE LOWERING DRUGS, EXCL. INSULINS
    A10BA Biguanides [DG:DG01684]
      A10BA01 Phenformin [DG:DG00112]
        D08351 Phenformin (BAN)
        D08352 Phenformin hydrochloride
      A10BA02 Metformin [DG:DG00113]
        D04966 Metformin (USAN/INN)
        D00944 Metformin hydrochloride (JP19/USP)
      A10BA03 Buformin [DG:DG00114]
        D00595 Buformin (USAN/INN)
        D02206 Buformin hydrochloride (JP19)
    A10BB Sulfonylureas [DG:DG01734]
      A10BB01 Glibenclamide
        D00336 Glyburide (USP)
      A10BB02 Chlorpropamide
        D00271 Chlorpropamide (JP19/USP/INN)
      A10BB03 Tolbutamide [DG:DG00115]
        D00380 Tolbutamide (JAN/USP/INN)
        D06177 Tolbutamide sodium, sterile
      A10BB04 Glibornuride
        D02427 Glibornuride (USAN/INN)
      A10BB05 Tolazamide
        D00379 Tolazamide (JAN/USP/INN)
      A10BB06 Carbutamide
        D02425 Carbutamide (INN)
      A10BB07 Glipizide
        D00335 Glipizide (USP/INN)
      A10BB08 Gliquidone
        D02430 Gliquidone (INN)
      A10BB09 Gliclazide
        D01599 Gliclazide (JP19/INN)
      A10BB10 Metahexamide
        D07117 Metahexamide (INN)
      A10BB11 Glisoxepide
        D07118 Glisoxepide (INN)
      A10BB12 Glimepiride
        D00593 Glimepiride (JP19/USP/INN)
      A10BB31 Acetohexamide
        D00219 Acetohexamide (JP19/USP/INN)
    A10BC Sulfonamides (heterocyclic)
      A10BC01 Glymidine
        D01356 Glymidine sodium (JAN/USAN/INN)
    A10BD Combinations of oral blood glucose lowering drugs
      A10BD01 Phenformin and sulfonylureas
      A10BD02 Metformin and sulfonylureas
        D10265 Glipizide and metformin hydrochloride
        D10266 Glyburide and metformin hydrochloride
      A10BD03 Metformin and rosiglitazone
        D10244 Metformin hydrochloride and rosiglitazone maleate
      A10BD04 Glimepiride and rosiglitazone
        D10251 Glimepiride and rosiglitazone maleate
      A10BD05 Metformin and pioglitazone
        D09744 Pioglitazone hydrochloride and metformin hydrochloride (JP19)
      A10BD06 Glimepiride and pioglitazone
        D09848 Pioglitazone hydrochloride and glimepiride tablets (JP19)
      A10BD07 Metformin and sitagliptin
        D10261 Metformin hydrochloride and sitagliptin phosphate
      A10BD08 Metformin and vildagliptin
        D10743 Vildagliptin and metformin hydrochloride
      A10BD09 Pioglitazone and alogliptin
        D10159 Alogliptin benzoate and pioglitazone hydrochloride
      A10BD10 Metformin and saxagliptin
        D10263 Metformin hydrochloride and saxagliptin hydrochloride
      A10BD11 Metformin and linagliptin
        D10264 Linagliptin and metformin hydrochloride
      A10BD12 Pioglitazone and sitagliptin
      A10BD13 Metformin and alogliptin
        D10253 Alogliptin benzoate and metformin hydrochloride
      A10BD14 Metformin and repaglinide
        D10500 Metformin hydrochloride and repaglinide
      A10BD15 Metformin and dapagliflozin
        D10586 Dapagliflozin and metformin
      A10BD16 Metformin and canagliflozin
        D10587 Canagliflozin and metformin
      A10BD17 Metformin and acarbose
      A10BD18 Metformin and gemigliptin
      A10BD19 Linagliptin and empagliflozin
        D10588 Empagliflozin and linagliptin
      A10BD20 Metformin and empagliflozin
        D10752 Empagliflozin and metformin
      A10BD21 Saxagliptin and dapagliflozin
        D10826 Saxagliptin and dapagliflozin
      A10BD22 Metformin and evogliptin
      A10BD23 Metformin and ertugliflozin
        D11067 Ertugliflozin and metformin
      A10BD24 Sitagliptin and ertugliflozin
        D11066 Ertugliflozin and sitagliptin
      A10BD25 Metformin, saxagliptin and dapagliflozin
        D11711 Dapagliflozin, metformin and saxagliptin
      A10BD26 Metformin and lobeglitazone
      A10BD27 Metformin, linagliptin and empagliflozin
        D11856 Empagliflozin, linagliptin and metformin hydrochloride
      A10BD28 Metformin and teneligliptin
      A10BD29 Sitagliptin and dapagliflozin
      A10BD30 Gemigliptin and dapagliflozin
      A10BD31 Metformin, sitagliptin and dapagliflozin
      A10BD32 Glimepiride and dapagliflozin
      A10BD33 Pioglitazone and dapagliflozin
      A10BD34 Metformin and enavogliflozin
    A10BF Alpha glucosidase inhibitors [DG:DG01663]
      A10BF01 Acarbose
        D00216 Acarbose (JAN/USAN/INN)
      A10BF02 Miglitol
        D00625 Miglitol (JP19/USAN/INN)
      A10BF03 Voglibose
        D01665 Voglibose (JP19/USAN/INN)
    A10BG Thiazolidinediones [DG:DG01683]
      A10BG01 Troglitazone
        D00395 Troglitazone (JAN/USAN/INN)
      A10BG02 Rosiglitazone [DG:DG00116]
        D08491 Rosiglitazone (INN)
        D00596 Rosiglitazone maleate (JAN/USP)
      A10BG03 Pioglitazone [DG:DG00117]
        D08378 Pioglitazone (INN)
        D00945 Pioglitazone hydrochloride (JP19/USP)
      A10BG04 Lobeglitazone
        D11923 Lobeglitazone (INN)
    A10BH Dipeptidyl peptidase 4 (DPP-4) inhibitors [DG:DG01601]
      A10BH01 Sitagliptin [DG:DG00118]
        D08516 Sitagliptin (USAN/INN)
        D06645 Sitagliptin phosphate (USAN)
        D12294 Sitagliptin phosphate (JAN)
        D13055 Sitagliptin hydrochloride
      A10BH02 Vildagliptin
        D07080 Vildagliptin (JAN/USAN/INN)
      A10BH03 Saxagliptin [DG:DG00119]
        D08996 Saxagliptin (USAN/INN)
        D09753 Saxagliptin hydrate (JAN)
        D10262 Saxagliptin hydrochloride
      A10BH04 Alogliptin
        D06553 Alogliptin benzoate (JAN/USAN)
      A10BH05 Linagliptin [DG:DG03274]
        D09566 Linagliptin (JAN/USAN/INN)
        D12703 Linagliptin hydrate (JAN)
      A10BH06 Gemigliptin
        D10502 Gemigliptin (INN)
      A10BH07 Evogliptin
        D11023 Evogliptin (INN)
      A10BH08 Teneligliptin [DG:DG01283]
        D08616 Teneligliptin (INN)
        D09756 Teneligliptin hydrobromide hydrate (JAN)
        D11968 Teneligliptin hydrobromide (JAN)
      A10BH51 Sitagliptin and simvastatin
        D10258 Simvastatin and sitagliptin phosphate
      A10BH52 Gemigliptin and rosuvastatin
    A10BJ Glucagon-like peptide-1 (GLP-1) analogues [DG:DG01493]
      A10BJ01 Exenatide
        D04121 Exenatide (JAN/USAN/INN)
      A10BJ02 Liraglutide
        D06404 Liraglutide (USAN/INN)
      A10BJ03 Lixisenatide
        D09729 Lixisenatide (JAN/USAN/INN)
      A10BJ04 Albiglutide
        D08843 Albiglutide (USAN)
      A10BJ05 Dulaglutide
        D09889 Dulaglutide (USAN/INN)
      A10BJ06 Semaglutide
        D10025 Semaglutide (USAN/INN)
      A10BJ07 Beinaglutide
        D11924 Beinaglutide (INN)
    A10BK Sodium-glucose co-transporter 2 (SGLT2) inhibitors [DG:DG01794]
      A10BK01 Dapagliflozin [DG:DG00122]
        D08897 Dapagliflozin (JAN/USAN/INN)
        D09763 Dapagliflozin propanediol (USAN)
      A10BK02 Canagliflozin
        D09592 Canagliflozin (USAN/INN)
      A10BK03 Empagliflozin
        D10459 Empagliflozin (JAN/USAN/INN)
      A10BK04 Ertugliflozin [DG:DG02836]
        D10313 Ertugliflozin (USAN/INN)
        D11043 Ertugliflozin pidolate
      A10BK05 Ipragliflozin [DG:DG01248]
        D10196 Ipragliflozin (INN)
        D10200 Ipragliflozin L-proline (JAN)
      A10BK06 Sotagliflozin
        D10669 Sotagliflozin (USAN/INN)
      A10BK07 Luseogliflozin
        D10195 Luseogliflozin hydrate (JAN)
      A10BK08 Bexagliflozin
        D10865 Bexagliflozin (USAN)
      A10BK09 Enavogliflozin
        D13015 Enavogliflozin (INN)
    A10BX Other blood glucose lowering drugs, excl. insulins
      A10BX01 Guar gum
        D04403 Guar gum (NF)
      A10BX02 Repaglinide
        D00594 Repaglinide (JAN/USP/INN)
      A10BX03 Nateglinide
        D01111 Nateglinide (JP19/USP/INN)
      A10BX05 Pramlintide [DG:DG00120]
        D05594 Pramlintide (USAN/INN)
        D05595 Pramlintide acetate (USAN)
      A10BX06 Benfluorex [DG:DG00121]
        D07192 Benfluorex (INN/BAN)
        D07508 Benfluorex hydrochloride
      A10BX08 Mitiglinide
        D01854 Mitiglinide calcium hydrate (JP19)
      A10BX15 Imeglimin
        D11807 Imeglimin hydrochloride (JAN)
      A10BX16 Tirzepatide
        D11360 Tirzepatide (JAN/USAN)
      A10BX17 Carfloglitazar
        D12484 Carfloglitazar (INN)
      A10BX18 Dorzagliatin
        D11342 Dorzagliatin (USAN)
  A10X OTHER DRUGS USED IN DIABETES
    A10XA Aldose reductase inhibitors
      A10XA01 Tolrestat
        D02323 Tolrestat (USAN/INN)
    A10XX Other drugs used in diabetes
      A10XX01 Teplizumab
        D09013 Teplizumab (USAN/INN)
      A10XX02 Donislecel
        D12634 Donislecel (USAN)
A11 VITAMINS
  A11A MULTIVITAMINS, COMBINATIONS
    A11AA Multivitamins with minerals
      A11AA01 Multivitamins and iron
      A11AA02 Multivitamins and calcium
      A11AA03 Multivitamins and other minerals, incl. combinations
      A11AA04 Multivitamins and trace elements
    A11AB Multivitamins, other combinations
  A11B MULTIVITAMINS, PLAIN
    A11BA Multivitamins, plain
  A11C VITAMIN A AND D, INCL. COMBINATIONS OF THE TWO
    A11CA Vitamin A, plain
      A11CA01 Retinol (vit A) [DG:DG00123]
        D06543 Vitamin A (USP)
        D00164 Retinol palmitate (JP19)
        D01621 Retinol acetate (JP19)
        D08477 Retinol propionate
      A11CA02 Betacarotene
        D03101 beta Carotene (USP)
    A11CB Vitamin A and D in combination
    A11CC Vitamin D and analogues
      A11CC01 Ergocalciferol
        D00187 Ergocalciferol (JP19/USP)
      A11CC02 Dihydrotachysterol
        D00299 Dihydrotachysterol (JAN/USP/INN)
      A11CC03 Alfacalcidol
        D01518 Alfacalcidol (JAN/INN)
      A11CC04 Calcitriol
        D00129 Calcitriol (JAN/USP/INN)
      A11CC05 Colecalciferol
        D00188 Cholecalciferol (JP19/USP)
      A11CC06 Calcifediol [DG:DG00124]
        C01561 Calcidiol
        D00122 Calcifediol (USP/INN)
      A11CC20 Combinations
      A11CC55 Colecalciferol, combinations
  A11D VITAMIN B1, PLAIN AND IN COMBINATION WITH VITAMIN B6 AND B12
    A11DA Vitamin B1, plain
      A11DA01 Thiamine (vit B1) [DG:DG00125]
        D08580 Thiamine (INN)
        D01225 Cocarboxylase (JAN/INN)
        D02094 Thiamine hydrochloride (USP)
        D03277 Thiamine mononitrate (USP)
        D08581 Monophosphothiamine (INN)
      A11DA02 Sulbutiamine
        D01319 Bisibuthiamine (JAN)
      A11DA03 Benfotiamine
        D01255 Benfotiamine (JAN/INN)
    A11DB Vitamin B1 in combination with vitamin B6 and/or vitamin B12
  A11E VITAMIN B-COMPLEX, INCL. COMBINATIONS
    A11EA Vitamin B-complex, plain
    A11EB Vitamin B-complex with vitamin C
    A11EC Vitamin B-complex with minerals
    A11ED Vitamin B-complex with anabolic steroids
    A11EX Vitamin B-complex, other combinations
  A11G ASCORBIC ACID (VITAMIN C), INCL. COMBINATIONS
    A11GA Ascorbic acid (vitamin C), plain
      A11GA01 Ascorbic acid (vit C) [DG:DG00126]
        D00018 Ascorbic acid (JP19/USP/INN)
        D05853 Sodium ascorbate (USP/INN)
        D07575 Ascorbic acid calcium salt
    A11GB Ascorbic acid (vitamin C), combinations
      A11GB01 Ascorbic acid (vit C) and calcium
        D02293 Calcium ascorbate (USP)
        D04909 Ascorbic acid and calcium pantothenate (JP19)
        D07575 Ascorbic acid calcium salt
  A11H OTHER PLAIN VITAMIN PREPARATIONS
    A11HA Other plain vitamin preparations
      A11HA01 Nicotinamide [DG:DG00127]
        D00036 Niacinamide (USP)
        D00002 Nadide (JAN/USAN/INN)
      A11HA02 Pyridoxine (vit B6) [DG:DG00128]
        D08454 Pyridoxine (INN)
        D02179 Pyridoxine hydrochloride (JP19/USP)
      A11HA03 Tocopherol (vit E) [DG:DG00129]
        D02332 Tocopherol (JP19)
        D01406 Tocopherol calcium succinate (JP19)
        D01530 Tocopherol nicotinate (JP19)
        D01735 Tocopherol acetate (JP19)
        D08612 Tocopherol succinate
      A11HA04 Riboflavin (vit B2) [DG:DG00130]
        D00050 Riboflavin (JP19/USP/INN)
        D01622 Riboflavin sodium phosphate (JP19)
        D01913 Riboflavin butyrate (JP19)
        D05725 Riboflavin 5'-phosphate sodium (USP)
      A11HA05 Biotin [DG:DG00131]
        D00029 Biotin (JP19/USP/INN)
        D07586 Biotin sodium salt
      A11HA06 Pyridoxal phosphate [DG:DG00132]
        C00018 Pyridoxal phosphate
        D00006 Pyridoxal phosphate hydrate (JP19)
        D03281 Pyridoxal calcium phosphate (JAN)
      A11HA07 Inositol
        D08079 Inositol (NF)
      A11HA08 Tocofersolan
        D06174 Tocophersolan (USAN)
      A11HA30 Dexpanthenol
        D00193 Dexpanthenol (USP/INN)
      A11HA31 Calcium pantothenate [DG:DG00133]
        D01082 Calcium pantothenate (JP19/USP/INN)
        D03300 Calcium pantothenate, racemic (USP)
      A11HA32 Pantethine
        D01234 Pantethine (JP19)
  A11J OTHER VITAMIN PRODUCTS, COMBINATIONS
    A11JA Combinations of vitamins
    A11JB Vitamins with minerals
    A11JC Vitamins, other combinations
A12 MINERAL SUPPLEMENTS
  A12A CALCIUM
    A12AA Calcium
      A12AA01 Calcium phosphate [DG:DG00134]
        D00937 Calcium phosphate, dihydrate, dibasic (USP)
        D00938 Tricalcium phosphate
        D03302 Anhydrous diabasic calcium phosphate (JP19)
        D03303 Calcium phosphate, tribasic (NF)
        D06437 Anhydrous dibasic calcium phosphate (JP19)
      A12AA02 Calcium glubionate
        D03294 Calcium glubionate (USP/INN)
      A12AA03 Calcium gluconate [DG:DG00135]
        D00935 Calcium gluconate (USP)
        D05463 Calcium gluconate hydrate (JP19)
      A12AA04 Calcium carbonate
        D00932 Calcium carbonate (USP)
      A12AA05 Calcium lactate [DG:DG00136]
        D00936 Calcium lactate (USP)
        D02254 Calcium lactate hydrate (JP19)
      A12AA06 Calcium lactate gluconate
      A12AA07 Calcium chloride [DG:DG00137]
        C08130 Calcium chloride anhydrous
        D02256 Calcium chloride (USP)
      A12AA08 Calcium glycerylphosphate
      A12AA09 Calcium citrate lysine complex
      A12AA10 Calcium glucoheptonate
        D00934 Calcium gluceptate (USP)
      A12AA11 Calcium pangamate
      A12AA13 Calcium citrate
        D00933 Calcium citrate (USP)
      A12AA20 Calcium (different salts in combination)
      A12AA30 Calcium laevulate
    A12AX Calcium, combinations with vitamin D and/or other drugs
  A12B POTASSIUM
    A12BA Potassium
      A12BA01 Potassium chloride
        D02060 Potassium chloride (JP19/USP)
      A12BA02 Potassium citrate
        D05578 Potassium citrate (USP)
      A12BA03 Potassium hydrogentartrate
        D01561 Potassium bitartrate (USP)
      A12BA04 Potassium hydrogencarbonate
        D02077 Potassium bicarbonate (USP)
      A12BA05 Potassium gluconate
        D01298 Potassium gluconate (JAN/USP)
      A12BA30 Potassium (different salts in combination)
        D12048 Potassium citrate and potassium bicarbonate
      A12BA51 Potassium, combinations
  A12C OTHER MINERAL SUPPLEMENTS
    A12CA Sodium
      A12CA01 Sodium chloride
        D02056 Sodium chloride (JP19/USP)
      A12CA02 Sodium sulfate [DG:DG00075]
        D01732 Anhydous sodium sulfate (JP19)
        D05877 Sodium sulfate (USP)
    A12CB Zinc
      A12CB01 Zinc sulfate [DG:DG00138]
        D01081 Zinc sulfate hydrate (JP19)
        D06371 Zinc sulfate (USP)
      A12CB02 Zinc gluconate
        D02390 Zinc gluconate (USP)
      A12CB03 Zinc protein complex
      A12CB04 Zinc orotate
    A12CC Magnesium
      A12CC01 Magnesium chloride [DG:DG00139]
        C07755 Magnesium chloride
        D04834 Magnesium chloride (JAN/USP)
      A12CC02 Magnesium sulfate
        D01108 Magnesium sulfate (USP)
      A12CC03 Magnesium gluconate
        D04835 Magnesium gluconate (USP)
      A12CC04 Magnesium citrate
        D03265 Magnesium citrate (JAN/USP)
      A12CC05 Magnesium aspartate
        D02026 Magnesium L-aspartate (JAN)
      A12CC06 Magnesium lactate
      A12CC07 Magnesium levulinate
      A12CC08 Magnesium pidolate
        D08263 Magnesium pidolate
      A12CC09 Magnesium orotate
      A12CC10 Magnesium oxide
        D01167 Magnesium oxide (JP19/USP)
      A12CC30 Magnesium (different salts in combination)
    A12CD Fluoride
      A12CD01 Sodium fluoride
        D00943 Sodium fluoride (JAN/USP)
      A12CD02 Sodium monofluorophosphate
        D05864 Sodium monofluorophosphate (USP)
      A12CD51 Fluoride, combinations
    A12CE Selenium
      A12CE01 Sodium selenate
      A12CE02 Sodium selenite
        D10530 Sodium selenite (JAN)
    A12CX Other mineral products
A13 TONICS
  A13A TONICS
A14 ANABOLIC AGENTS FOR SYSTEMIC USE
  A14A ANABOLIC STEROIDS
    A14AA Androstan derivatives
      A14AA01 Androstanolone
        D07456 Androstanolone (INN)
      A14AA02 Stanozolol
        D00444 Stanozolol (JAN/USP/INN)
      A14AA03 Metandienone
        D00389 Metandienone (INN)
      A14AA04 Metenolone [DG:DG00140]
        D08193 Metenolone (INN)
        D01301 Methenolone enanthate (USAN)
        D01375 Methenolone acetate (USAN)
      A14AA05 Oxymetholone
        D00490 Oxymetholone (JP19/USP/INN)
      A14AA06 Quinbolone
        D05674 Quinbolone (USAN/INN)
      A14AA07 Prasterone [DG:DG00141]
        D08409 Prasterone (USAN/INN)
        D01616 Sodium prasterone sulfate hydrate (JP19)
      A14AA08 Oxandrolone
        D00462 Oxandrolone (JAN/USP/INN)
      A14AA09 Norethandrolone
        D07127 Norethandrolone (INN)
    A14AB Estren derivatives
      A14AB01 Nandrolone [DG:DG00142]
        D08250 Nandrolone (INN)
        D00955 Nandrolone decanoate (JAN/USP)
        D00956 Nandrolone phenpropionate (USP)
        D01476 Nandrolone cyclohexylpropionate (JAN)
        D01737 Nandrolone furylpropionate (JAN)
        D05116 Nandrolone cyclotate (USAN)
        D08251 Nandrolone laurate
      A14AB02 Ethylestrenol
        D01414 Ethylestrenol (USAN/INN)
      A14AB03 Oxabolone cipionate
        D01149 Oxabolone cipionate (JAN/INN)
  A14B OTHER ANABOLIC AGENTS
A15 APPETITE STIMULANTS
A16 OTHER ALIMENTARY TRACT AND METABOLISM PRODUCTS
  A16A OTHER ALIMENTARY TRACT AND METABOLISM PRODUCTS
    A16AA Amino acids and derivatives
      A16AA01 Levocarnitine [DG:DG00143]
        D02176 Levocarnitine (JAN/USP/INN)
        D02030 Levocarnitine chloride (JAN)
        D04713 Levocarnitine propionate hydrochloride (USAN)
      A16AA02 Ademetionine [DG:DG00144]
        D07128 Ademetionine (INN)
        D07592 Ademetionine tosilate disulfate
      A16AA03 Glutamine
        D00015 Glutamine (USP)
      A16AA04 Mercaptamine [DG:DG02658]
        D03634 Cysteamine (USAN)
        D10468 Cysteamine bitartrate (JAN)
      A16AA05 Carglumic acid
        D07130 Carglumic acid (JAN/USAN/INN)
      A16AA06 Betaine [DG:DG00145]
        D07523 Betaine (JAN)
        D03103 Betaine hydrochloride (USP)
        D07524 Betaine aspartate
        D07525 Betaine citrate
      A16AA07 Metreleptin
        D05014 Metreleptin (USAN/INN)
    A16AB Enzymes
      A16AB01 Alglucerase
        D02810 Alglucerase (JAN/USAN/INN)
      A16AB02 Imiglucerase
        D03020 Imiglucerase (USAN/INN)
      A16AB03 Agalsidase alfa
        D02784 Agalsidase alfa (USAN/INN)
      A16AB04 Agalsidase beta
        D03228 Agalsidase beta (INN)
      A16AB05 Laronidase
        D04670 Laronidase (USAN)
      A16AB06 Sacrosidase
        D05782 Sacrosidase (USAN)
      A16AB07 Alglucosidase alfa
        D03207 Alglucosidase alfa (USAN/INN)
      A16AB08 Galsulfase
        D06565 Galsulfase (USAN/INN)
      A16AB09 Idursulfase
        D04499 Idursulfase (USAN/INN)
      A16AB10 Velaglucerase alfa
        D09029 Velaglucerase alfa (USAN)
      A16AB11 Taliglucerase alfa
        D09675 Taliglucerase alfa (USAN/INN)
      A16AB12 Elosulfase alfa
        D10333 Elosulfase alfa (USAN)
      A16AB13 Asfotase alfa
        D10595 Asfotase alfa (USAN/INN)
      A16AB14 Sebelipase alfa
        D10377 Sebelipase alfa (USAN)
      A16AB15 Velmanase alfa
        D11024 Velmanase alfa (USAN/INN)
      A16AB16 Idursulfase beta
        D11025 Idursulfase beta (INN)
      A16AB17 Cerliponase alfa
        D10813 Cerliponase alfa (USAN/INN)
      A16AB18 Vestronidase alfa
        D11004 Vestronidase alfa (USAN/INN)
      A16AB19 Pegvaliase
        D11077 Pegvaliase (INN)
      A16AB20 Pegunigalsidase alfa
        D11685 Pegunigalsidase alfa (USAN/INN)
      A16AB21 Atidarsagene autotemcel
        D12877 Atidarsagene autotemcel (USAN/INN)
      A16AB22 Avalglucosidase alfa
        D11744 Avalglucosidase alfa (USAN/INN)
      A16AB23 Cipaglucosidase alfa
        D11798 Cipaglucosidase alfa (USAN)
      A16AB24 Pegzilarginase
        D11695 Pegzilarginase (USAN/INN)
      A16AB25 Olipudase alfa
        D10820 Olipudase alfa (USAN/INN)
      A16AB26 Eladocagene exuparvovec
        D12407 Eladocagene exuparvovec (USAN/INN)
      A16AB27 Pabinafusp alfa
        D11812 Pabinafusp alfa (genetical recombination) (JAN)
      A16AB28 Verenafusp alfa
        D13242 Verenafusp alfa (INN)
      A16AB29 Rebisufligene etisparvovec
    A16AX Various alimentary tract and metabolism products
      A16AX01 Thioctic acid [DG:DG00146]
        D00086 Thioctic acid (JAN)
        D00048 Thioctic acid amide (JAN)
      A16AX02 Anethole trithione
        D01584 Anetholtrithion (JAN)
      A16AX03 Sodium phenylbutyrate
        D05868 Sodium phenylbutyrate (JAN/USP)
      A16AX04 Nitisinone
        D05177 Nitisinone (JAN/USAN/INN)
      A16AX05 Zinc acetate
        D06408 Zinc acetate (USP)
      A16AX06 Miglustat
        D05032 Miglustat (JAN/USAN/INN)
      A16AX07 Sapropterin [DG:DG00147]
        D08505 Sapropterin (INN)
        D01798 Sapropterin dihydrochloride (USAN)
      A16AX08 Teduglutide
        D06053 Teduglutide (USAN/INN)
      A16AX09 Glycerol phenylbutyrate
        D10127 Glycerol phenylbutyrate (JAN/USAN)
      A16AX10 Eliglustat [DG:DG00148]
        D09893 Eliglustat (USAN/INN)
        D09894 Eliglustat tartrate (JAN/USAN)
      A16AX11 Sodium benzoate
        D02277 Sodium benzoate (JP19/NF)
      A16AX12 Trientine [DG:DG03071]
        D00736 Trientine hydrochloride (JP19/USP)
        D11649 Trientine tetrahydrochloride (USAN)
      A16AX13 Uridine triacetate
        D09985 Uridine triacetate (USAN/INN)
      A16AX14 Migalastat [DG:DG02691]
        D10359 Migalastat (USAN/INN)
        D05031 Migalastat hydrochloride (JAN/USAN)
      A16AX15 Telotristat [DG:DG02809]
        D09973 Telotristat (USAN/INN)
        D09974 Telotristat ethyl (USAN)
        D09975 Telotristat etiprate (USAN)
      A16AX16 Givosiran [DG:DG03084]
        D11702 Givosiran (USAN/INN)
        D11708 Givosiran sodium (JAN)
      A16AX17 Triheptanoin
        D11465 Triheptanoin (JAN/USAN)
      A16AX18 Lumasiran
        D11925 Lumasiran (USAN/INN)
        D11926 Lumasiran sodium
      A16AX19 Fosdenopterin [DG:DG03102]
        D11779 Fosdenopterin (USAN)
        D11780 Fosdenopterin hydrobromide (USAN)
      A16AX20 Lonafarnib
        D04768 Lonafarnib (JAN/USAN/INN)
      A16AX21 Elivaldogene autotemcel
        D12150 Elivaldogene autotemcel (USAN/INN)
      A16AX22 Tiomolibdic acid [DG:DG03249]
        D12485 Tiomolibdic acid (INN)
        D09681 Tiomolibdate diammonium (USAN)
        D11915 Tiomolibdate choline (JAN/USAN)
      A16AX23 Leriglitazone [DG:DG03060]
        D11603 Leriglitazone (USAN/INN)
        D11604 Leriglitazone hydrochloride (USAN)
      A16AX24 Govorestat
        D12384 Govorestat (USAN/INN)
      A16AX25 Nedosiran
        D12723 Nedosiran sodium (USAN)
      A16AX26 Glepaglutide
        D11337 Glepaglutide (USAN)
      A16AX27 Apraglutide [DG:DG03309]
        D12903 Apraglutide (INN)
        D12904 Apraglutide sodium (JAN)
      A16AX28 Sepiapterin
        D12286 Sepiapterin (JAN/USAN/INN)
      A16AX29 Doxecitine and doxribtimine
        D13205 Doxecitine and doxribtimine
      A16AX30 Sodium benzoate and sodium phenylacetate
        D10205 Sodium phenylacetate and sodium benzoate

## B BLOOD AND BLOOD FORMING ORGANS
B01 ANTITHROMBOTIC AGENTS
  B01A ANTITHROMBOTIC AGENTS
    B01AA Vitamin K antagonists
      B01AA01 Dicoumarol
        D03798 Dicumarol (USAN)
      B01AA02 Phenindione
        D08354 Phenindione (INN)
      B01AA03 Warfarin [DG:DG00149]
        D08682 Warfarin (INN)
        D00564 Warfarin sodium (USP)
        D01280 Warfarin potassium (JP19)
      B01AA04 Phenprocoumon
        D05457 Phenprocoumon (USAN/INN)
      B01AA07 Acenocoumarol
        D07064 Acenocoumarol (INN)
      B01AA08 Ethyl biscoumacetate
        D07131 Ethyl biscoumacetate (INN)
      B01AA09 Clorindione
        D07135 Clorindione (INN)
      B01AA10 Diphenadione
        D07136 Diphenadione (INN)
      B01AA11 Tioclomarol
        D07137 Tioclomarol (INN)
      B01AA12 Fluindione
        D07969 Fluindione (INN)
    B01AB Heparin group
      B01AB01 Heparin [DG:DG00150]
        D07510 Adomiparin (USAN)
        D02112 Heparin sodium (JP19/USP/INN)
        D04427 Heparin calcium (JP19)
      B01AB02 Antithrombin III
        D06571 Antithrombin III human (USP)
        D08795 Human antithrombin III, freeze-dried concentrated
        D08858 Antithrombin alfa (INN/USAN)
        D10684 Antithrombin gamma (INN)
      B01AB04 Dalteparin
        D03353 Dalteparin sodium (JAN/USP/INN)
      B01AB05 Enoxaparin
        D03674 Enoxaparin sodium (JAN/USP/INN)
      B01AB06 Nadroparin
        D04427 Heparin calcium (JP19)
      B01AB07 Parnaparin
        D04977 Parnaparin sodium (JP19)
      B01AB08 Reviparin
        D03337 Reviparin sodium (JAN)
      B01AB09 Danaparoid
        D03644 Danaparoid sodium (JAN/USAN)
      B01AB10 Tinzaparin
        D06398 Tinzaparin sodium (USAN)
      B01AB11 Sulodexide
        D08547 Sulodexide (INN)
      B01AB12 Bemiparin
        D07510 Adomiparin (USAN)
      B01AB51 Heparin, combinations
    B01AC Platelet aggregation inhibitors excl. heparin
      B01AC01 Ditazole
        D07138 Ditazole (INN)
      B01AC02 Cloricromen [DG:DG00154]
        D07139 Cloricromen (INN)
        D07736 Cloricromen hydrohloride
      B01AC03 Picotamide
        D07140 Picotamide (BAN)
      B01AC04 Clopidogrel [DG:DG00155]
        D07729 Clopidogrel (USP/INN)
        D00769 Clopidogrel bisulfate (USP)
        D10823 Clopidogrel hydrochloride
        D10824 Clopidogrel besilate
      B01AC05 Ticlopidine [DG:DG00156]
        D08594 Ticlopidine (INN)
        D01028 Ticlopidine hydrochloride (JP19/USP)
      B01AC06 Acetylsalicylic acid [DG:DG00015]
        D00109 Aspirin (JP19/USP)
        D05181 Aspirin aluminum (JP19)
        D07579 Aspirin calcium salt
        D07580 Aspirin DL-lysine (JAN)
        D07581 Aspirin magnesium salt
        D07582 Aspirin sodium
        D12595 Aspirin trelamine (USAN)
        D12596 Aspirin trelamine hydrochloride (USAN)
      B01AC07 Dipyridamole
        D00302 Dipyridamole (JP19/USP/INN)
      B01AC08 Carbasalate calcium
        D03385 Carbaspirin calcium (USAN)
      B01AC09 Epoprostenol [DG:DG00157]
        D00106 Epoprostenol (USAN/INN)
        D01337 Epoprostenol sodium (JAN/USAN)
      B01AC10 Indobufen
        D07141 Indobufen (INN)
      B01AC11 Iloprost [DG:DG00158]
        D02721 Iloprost (USAN/INN)
        D08065 Iloprost tromethamine
      B01AC13 Abciximab
        D02778 Abciximab (USAN/INN)
      B01AC15 Aloxiprin
        D07421 Aloxiprin (INN)
      B01AC16 Eptifibatide
        D06888 Eptifibatide (INN)
      B01AC17 Tirofiban [DG:DG00159]
        D08607 Tirofiban (INN)
        D01029 Tirofiban hydrochloride (USAN)
      B01AC18 Triflusal
        D07142 Triflusal (INN)
      B01AC19 Beraprost [DG:DG00160]
        D02720 Beraprost (USAN)
        D01551 Beraprost sodium (JP19/USAN)
      B01AC21 Treprostinil [DG:DG00161]
        D06213 Treprostinil (JAN/USAN/INN)
        D08628 Treprostinil monosodium salt
        D10430 Treprostinil diolamine (USAN)
        D12005 Treprostinil palmitil (USAN/INN)
        D12629 Treprostinil phosphate (USAN)
      B01AC22 Prasugrel
        D05597 Prasugrel hydrochloride (JAN/USAN)
      B01AC23 Cilostazol
        D01896 Cilostazol (JP19/USP/INN)
      B01AC24 Ticagrelor
        D09017 Ticagrelor (JAN/USAN/INN)
      B01AC25 Cangrelor [DG:DG01294]
        D03359 Cangrelor (USAN/INN)
        D03361 Cangrelor tetrasodium (USAN)
      B01AC26 Vorapaxar [DG:DG01349]
        D09765 Vorapaxar (USAN/INN)
        D09766 Vorapaxar sulfate (JAN/USAN)
      B01AC27 Selexipag
        D09994 Selexipag (JAN/USAN/INN)
      B01AC28 Limaprost [DG:DG01271]
        D02722 Limaprost (INN)
        D02860 Limaprost alfadex (JP19)
      B01AC30 Combinations
        D10513 Clopidogrel sulfate and aspirin
      B01AC56 Acetylsalicylic acid, combinations with proton pump inhibitors
        D10527 Acetylsalicylic acid and lansoprazole
    B01AD Enzymes
      B01AD01 Streptokinase
        D06879 Streptokinase (INN)
      B01AD02 Alteplase
        D02837 Alteplase (USP/INN)
      B01AD03 Anistreplase
        D02947 Anistreplase (USAN/INN)
      B01AD04 Urokinase [DG:DG00162]
        D03341 Urokinase (JP19/USAN/INN)
        D06270 Urokinase alfa (USAN/INN)
      B01AD05 Fibrinolysin
        D07422 Fibrinolysin (human) (INN)
      B01AD06 Brinase
        D03157 Brinolase (USAN)
      B01AD07 Reteplase
        D05721 Reteplase (USAN/INN)
      B01AD08 Saruplase
        D09206 Saruplase (INN)
      B01AD09 Ancrod
        D02938 Ancrod (USAN/INN)
      B01AD10 Drotrecogin alfa (activated)
        D03918 Drotrecogin alfa (activated) (USAN)
      B01AD11 Tenecteplase
        D06070 Tenecteplase (USAN/INN)
      B01AD12 Protein C
        D08796 Human activated protein C, freeze-dried concentrated
      B01AD13 Apadamtase alfa and cinaxadamtase alfa
        D12835 Apadamtase alfa and cinaxadamtase alfa
    B01AE Direct thrombin inhibitors [DG:DG01511]
      B01AE01 Desirudin
        D03692 Desirudin (USAN/INN)
      B01AE02 Lepirudin
        D06880 Lepirudin (INN)
      B01AE03 Argatroban [DG:DG00163]
        C04931 Argatroban
        D00181 Argatroban (USP)
      B01AE04 Melagatran
        D07143 Melagatran (INN)
      B01AE05 Ximelagatran
        D01981 Ximelagatran (JAN/USAN/INN)
      B01AE06 Bivalirudin [DG:DG02963]
        D03136 Bivalirudin (USAN/INN)
        D11280 Bivalirudin trifluoroacetate (USAN)
      B01AE07 Dabigatran etexilate [DG:DG00164]
        D07144 Dabigatran etexilate (USAN/INN)
        D07082 Dabigatran etexilate mesylate (USAN)
    B01AF Direct factor Xa inhibitors
      B01AF01 Rivaroxaban
        D07086 Rivaroxaban (JAN/USAN/INN)
      B01AF02 Apixaban
        D03213 Apixaban (JAN/USAN/INN)
      B01AF03 Edoxaban [DG:DG01398]
        D09710 Edoxaban (USAN/INN)
        D09546 Edoxaban tosilate hydrate (JAN)
        D11568 Edoxaban tosylate (USAN)
      B01AF04 Betrixaban
        D08873 Betrixaban (USAN)
      B01AF51 Rivaroxaban and acetylsalicylic acid
    B01AX Other antithrombotic agents
      B01AX01 Defibrotide
        D07423 Defibrotide sodium (JAN/USAN)
      B01AX04 Dermatan sulfate
        C00426 Dermatan sulfate
      B01AX05 Fondaparinux
        D01844 Fondaparinux sodium (JAN/USP/INN)
      B01AX07 Caplacizumab
        D11160 Caplacizumab (USAN/INN)
B02 ANTIHEMORRHAGICS
  B02A ANTIFIBRINOLYTICS
    B02AA Amino acids
      B02AA01 Aminocaproic acid
        D00160 Aminocaproic acid (USP/INN)
      B02AA02 Tranexamic acid
        D01136 Tranexamic acid (JP19/USP/INN)
      B02AA03 Aminomethylbenzoic acid
        D07568 Aminomethylbenzoic acid
    B02AB Proteinase inhibitors
      B02AB01 Aprotinin
        D02971 Aprotinin (USP/INN)
      B02AB02 Alfa1 antitrypsin
        D11965 alpha 1-Antitrypsin
      B02AB04 Camostat [DG:DG00165]
        D07606 Camostat (INN)
        D01766 Camostat mesilate (JP19)
      B02AB05 Ulinastatin
        D05183 Ulinastatin (JP19)
  B02B VITAMIN K AND OTHER HEMOSTATICS
    B02BA Vitamin K [DG:DG01603]
      B02BA01 Phytomenadione
        D00148 Phytonadione (JP19/USP)
      B02BA02 Menadione [DG:DG00166]
        D02335 Menadione (USP)
        D08177 Menadione sodium bisulfite (INN)
    B02BB Fibrinogen
      B02BB01 Fibrinogen, human [DG:DG00167]
        C00393 Fibrinogen
        D08792 Freeze-dried human fibrinogen
    B02BC Local hemostatics
      B02BC01 Absorbable gelatin sponge
        D06429 Gelatin sponge, absorbable
      B02BC02 Oxidized cellulose [DG:DG00168]
        D03436 Cellulose, oxidized (JAN/USP)
        D06456 Cellulose, oxidized regenerated (USP)
      B02BC03 Tetragalacturonic acid hydroxymethylester
      B02BC05 Adrenalone [DG:DG00016]
        D02774 Adrenalone (USAN/INN)
        D07560 Adrenalone hydrochloride
      B02BC06 Thrombin [DG:DG00169]
        D00090 Thrombin (JP19/USP/INN)
        D09016 Thrombin alfa (USAN/INN)
      B02BC07 Collagen
        C00211 Collagen
      B02BC08 Calcium alginate
      B02BC09 Epinephrine [DG:DG00013]
        D00095 Epinephrine (USP/INN)
        D00996 Epinephrine hydrochloride (JAN)
        D02149 Epinephrine bitartrate (USP)
      B02BC30 Combinations
    B02BD Blood coagulation factors
      B02BD01 Coagulation factor IX, II, VII and X in combination
      B02BD02 Coagulation factor VIII [DG:DG00170]
        D08798 Freeze-dried human blood-coagulation factor VIII
        D05401 Octocog alfa (INN)
        D05409 Rurioctocog alfa (genetical recombination) (JAN)
        D08232 Moroctocog alfa (INN)
        D10227 Turoctocog alfa (INN)
        D10539 Efraloctocog alfa (genetical recombination) (JAN)
        D10758 Turoctocog alfa pegol (genetical recombination) (JAN)
        D10759 Damoctocog alfa pegol (INN)
        D10760 Rurioctocog alfa pegol (genetical recombination) (JAN)
        D10771 Octocog beta (genetical recombination) (JAN)
        D10818 Lonoctocog alfa (INN)
        D10830 Efmoroctocog alfa (INN)
        D10831 Susoctocog alfa (INN)
        D10842 Simoctocog alfa (INN)
        D12441 Efanesoctocog alfa (INN)
      B02BD03 Factor VIII inhibitor bypassing activity
